Candidate Homo sapiens genes, from OCR of the figure and alias matching: GSK3B, APC, CTNNB1, LRP5, LRP6, CRP

Caption: The activity of Wnt canonical signaling pathway in the normal and tumor cells. Left panel presents the activity of the Wnt pathway in normal cells (steady and active states, respectively). Right panel shows hyperactivation of the Wnt signaling pathway in the intestinal tumor cells upon APC and β-catenin mutations, respectively. Red star – activation; red crossed lines – inactivation.
Paper: High-Throughput Screening Strategies for Targeted Identification Small-Molecule Compounds Towards Activated Pathways in Colorectal Cancer. Agnieszka B. Bialkowska, et al. Future Oncol. ;8(3):259-272. PMC3425953, Figure 1
Pathway figure: Activity of Wnt canonical signaling pathway in the normal and tumor cells
